# seralutinib
Type: synthetic organic

Targets:
- platelet derived growth factor receptor alpha [PDGFRA] (inhibitor, inhibition; human)
- platelet derived growth factor receptor beta [PDGFRB] (inhibitor, inhibition; human)